ModelSEED model template for Gram-negative bacteria, version 7. Each reaction is followed by the functional roles that bring it into a model.

Tetrangomycin <=> H2O + Tetrangulol (rxn04485; gapfilling)
Urdamycinone B + dTDP-beta-L-rhodinose <=> dTDP + 100-1 (rxn04494; gapfilling)
dTDP-D-olivose + 100-1 <=> dTDP + Urdamycin B (rxn14030; conditional)
epsilon-Rhodomycinone + dTDP-beta-L-daunosamine <=> dTDP + Rhodomycin D (rxn04516; conditional)
100-2 + dTDP-beta-L-rhodinose <=> dTDP + Urdamycin G (rxn04502; gapfilling)
dTDP-D-olivose + Urdamycin G <=> dTDP + Urdamycin A (rxn14253; conditional)
Premithramycin A1 + dTDP-beta-D-oliose <=> dTDP + Premithramycin A2' (rxn04549; conditional)
Premithramycin A2' + dTDP-beta-D-mycarose <=> dTDP + Premithramycin A3 (rxn04550; gapfilling)
Urdamycinone F <=> H2O + Aquayamycin (rxn04500; gapfilling)
Aquayamycin + dTDP-beta-L-rhodinose <=> dTDP + 100-2 (rxn04501; gapfilling)
S-Adenosyl-L-methionine + Aklanonic acid <=> S-Adenosyl-homocysteine + Aklanonic acid methyl ester (rxn04512; conditional)
H+ + Aklanonic acid methyl ester <=> Aklaviketone (rxn04513; conditional)
H+ + D 788-1 => CO2 + 13-Deoxycarminomycin (rxn04518; gapfilling)
Tetracenomycin F2 <=> H2O + Tetracenomycin F1 (rxn04531; gapfilling)
S-Adenosyl-L-methionine + 4-Demethylpremithramycinone <=> S-Adenosyl-homocysteine + H+ + Premithramycinone (rxn04547; conditional)
dTDP-D-olivose + Premithramycinone <=> dTDP + Premithramycin A1 (rxn13989; conditional)
S-Adenosyl-L-methionine + Nogalonic acid <=> S-Adenosyl-homocysteine + NAME (rxn07140; conditional)
NAME <=> Auraviketone (rxn07141; conditional)

Name of this pathway: Biosynthesis of type II polyketide products